toosendanin
Spodoptera frugiperda, Comparative Toxicogenomics Database, MeSH C036454

Effects on cell and tissue processes:
- toosendanin results in decreased larval chitin-based cuticle development, in Embryo, Nonmammalian (PMID 37898452)
- toosendanin results in decreased larval development, in Embryo, Nonmammalian (PMID 37898452)
